Level of organisation: Cellular
Cell type: hepatic stellate cell
Organ: liver
Component: process hepatic stellate cell activation (GO:0035733), object hepatic stellate cell (CL:0000632), action increased
Upstream events: Increased Pro-inflammatory mediators; Increase, Cell injury/death; Leukocyte recruitment/activation; Increase, Transforming growth factor-beta signaling
Downstream events: Increase, Collagen accumulation
Taxa (evidence): human (high), human and other cells in culture (high), Rattus norvegicus (high), mouse (high), pigs (high)
Life stages: All life stages
Sex: Unspecific

Name: Increase, Hepatic stellate cell activation
Key event 265, AOP-Wiki

Part of:
- Protein Alkylation leading to Liver Fibrosis (AOP 38, as key event)
- Endocytic lysosomal uptake leading to liver fibrosis (AOP 144, as key event)
- AhR activation leading to liver fibrosis (AOP 494, as key event)
- Increased 11β-Hydroxysteroid dehydrogenase type 1 activity leading to MASLD progression via insulin resistance-associated mitochondrial dysfunction (AOP 624, as key event)
- Increased 11β-Hydroxysteroid dehydrogenase type 1 activity leading to MASLD progression via insulin resistance-associated oxidative stress (AOP 625, as key event)
- Increased 11β-Hydroxysteroid dehydrogenase type 1 activity leading to MASLD progression via insulin resistance-associated endoplasmic reticulum stress (AOP 626, as key event)
- Increased 11β-Hydroxysteroid dehydrogenase type 1 activity leading to MASLD progression via lipogenesis-associated mitochondrial dysfunction (AOP 627, as key event)
- Increased 11β-Hydroxysteroid dehydrogenase type 1 activity leading to MASLD progression via lipogenesis-associated oxidative stress (AOP 628, as key event)
- Increased 11β-Hydroxysteroid dehydrogenase type 1 activity leading to MASLD progression via lipogenesis-associated endoplasmic reticulum stress (AOP 629, as key event)

How it works:
Stellate cell activation means a transdifferentiation from a quiescent vitamin A–storing cell to a proliferative and contractile myofibroblast. Multiple cells and cytokines play a part in the regulation of hepatic stellate cell (HSC) activation that consists of discrete phenotype responses, mainly proliferation, contractility, fibrogenesis, matrix degradation, chemotaxis, and retinoid loss.
HSCs undergo activation through a two-phase process. The first step, the initiation phase, is triggered by injured hepatocytes, reactive oxygen speecies (ROS) and paracrine stimulation from neighbouring cell types (Kupffer cells (KCs), Liver sinusoidal endothelial cells (LSECs), and platelets) and make HSCs sensitized to activation by up-regulating various receptors. The perpetuation phase refers to the maintenance of HSC activation, which is a dynamic process including the secretion of autocrine and paracrine growth factors (such as TGF-β1), chemokines, and the up-regulation of collagen synthesis (mainly type I collagen). In response to growth factors (including Platelet-derived Growth Factor (PDGF) and Vascular Endothelial Growth Factor (VEGF)) HSCs proliferate. Increased contractility (Endothelin-1 and NO are the key opposing counter-regulators that control HSC contractility, in addition to angiotensinogen II, and others) leads to increased portal resistance. Driven by chemoattractants their accumulation in areas of injury is enhanced. TGF-β1 synthesis promotes activation of neighbouring quiescent hepatic stellate cells, whereas the release of HGF (hepatocyte growth factor) stimulates regeneration of adjacent hepatocytes. The release of chemoattractants (monocyte chemoattractant protein-1(MCP-1) and colony-stimulating factors (CSFs)) amplifies inflammation (Lee and Friedman; 2011; Friedman, 2010; 2008; 2000; Bataller and Brenner, 2005; ↑ Lotersztain et al., 2005; Poli, 2000). Activated HSCs (myofibroblasts) are the primary collagen producing cell, the key cellular mediators of fibrosis and a nexus for converging inflammatory pathways leading to fibrosis. Experimental inhibition of stellate cell activation prevents fibrosis (Li, Jing-Ting et al.,2008; George et al. (1999).

How it is measured or detected:
Alpha-smooth muscle actin (α-SMA) is a well-known marker of hepatic stellate cells activation. Anti-alpha smooth muscle Actin [1A4] monoclonal antibody reacts with the alpha smooth muscle isoform of actin.
Gene expression profiling confirmed early changes for known genes related to HSC activation such as alpha smooth muscle actin (Acta2), lysyl oxidase (Lox) and collagen, type I, alpha 1 (Col1a1). Insulin-like growth factor binding protein 3 (Igfbp3) was identified as a gene strongly affected and as marker for culture-activated HSCs and plays a role in HSC migration (Morini et al., 2005; Mannaerts et al., 2013).

Taxonomic applicability:
Human: Friedman, 2008
Rat: George et al.,1999
Mouse: Chang et al., 2014
Pig: Costa et al., 2001

References:
- Lee, U.E. and S.L. Friedman (2011), Mechanisms of Hepatic Fibrogenesis, Best Pract Res Clin Gastroenterol, vol. 25, no. 2, pp. 195-206.
- Friedman, S.L (2010), Evolving challenges in hepatic fibrosis, Nat. Rev. Gastroenterol. Hepatol, vol. 7, no. 8, pp. 425–436.
- Friedman, S.L. (2008), Mechanisms of Hepatic Fibrogenesis, Gastroenterology, vol. 134, no. 6, pp. 1655–1669.
- Friedman, S.L (2000), Molecular regulation of hepatic fibrosis, an integrated cellular response to tissue injury, J. Biol. Chem, vol. 275, no. 4, pp. 2247-2250.
- Bataller, R. and D.A. Brenner (2005), Liver Fibrosis, J.Clin. Invest, vol. 115, no. 2, pp. 209-218.
- Lotersztain, S. et al. (2005), Hepatic fibrosis: molecular mechanisms and drug targets, Annu. Rev. Pharmacol. Toxicol, vol. 45, pp. 605–628.
- Poli, G. (2000), Pathogenesis of liver fibrosis: role of oxidative stress, Mol Aspects Med, vol. 21, no. 3, pp. 49 – 98.
- Li, Jing-Ting et al. (2008), Molecular mechanism of hepatic stellate cell activation and antifibrotic therapeutic strategies, J Gastroenterol, vol. 43, no. 6, pp. 419–428.
- George, J. et al. (1999), In vivo inhibition of rat stellate cell activation by soluble transforming growth factor beta type II receptor: a potential new therapy for hepatic fibrosis. Proc Natl Acad Sci, vol. 96, no. 22, pp. 12719-12724.
- Morini, S. et al. (2005), GFAP expression in the liver as an early marker of stellate cells activation, Ital J Anat Embryol, vol. 110, no. 4, pp. 193-207.
- Mannaerts, I. et al. (2013), Gene expression profiling of early hepatic stellate cell activation reveals a role for Igfbp3 in cell migration, PLoS One, vol. 8, no.12, e84071.
- Chang et al., 2014, Isolation and culture of hepatic stellate cells from mouse liver. Acta Biochim Biophys Sin (Shanghai).;46(4):291-8.
- Costa et al., 2001, Early activation of hepatic stellate cells and perisinusoidal extracellular matrix changes during ex vivo pig liver perfusion. J Submicrosc Cytol Pathol.;33(3):231-40.